MetaCyc pathway: nevadensin biosynthesis

5 reactions in ModelSEED biochemistry, ordered through shared intermediates.

1. rxn46055 | unnamed reaction | 4H-1-Bbenzopyran-4-one, 5-hydroxy-6,7-dimethoxy-2-(4-methoxyphenyl)- => 4H-1-benzopyran-4-one, 5,8-dihydroxy-6,7-dimethoxy-2-(4-methoxyphenyl)-
2. rxn47675 | unnamed reaction | S-Adenosyl-L-methionine + 4H-1-benzopyran-4-one, 5,8-dihydroxy-6,7-dimethoxy-2-(4-methoxyphenyl)- <=> S-Adenosyl-homocysteine + H+ + Gardenin B
3. rxn47223 | unnamed reaction | O2 + 2-Oxoglutarate + Gardenin B => CO2 + Succinate + Formaldehyde + H+ + Nevadensin
4. rxn40822 | unnamed reaction | S-Adenosyl-L-methionine + 4H-1-benzopyran-4-one, 5,7,8-trihydroxy-6-methoxy-2-(4-methoxyphenyl)- <=> S-Adenosyl-homocysteine + H+ + Nevadensin
5. rxn47762 | unnamed reaction | O2 + 2-Oxoglutarate + 4H-1-benzopyran-4-one, 5,8-dihydroxy-6,7-dimethoxy-2-(4-methoxyphenyl)- => CO2 + Succinate + Formaldehyde + H+ + 4H-1-benzopyran-4-one, 5,7,8-trihydroxy-6-methoxy-2-(4-methoxyphenyl)-

Classes: Flavone Biosynthesis; Flavonoid Biosynthesis; Phenylpropanoid Derivative Biosynthesis; Secondary Metabolite Biosynthesis